L-lysine biosynthesis via DAP pathway in Pseudomonas aeruginosa (strain ATCC 15692 / DSM 22644 / CIP 104116 / JCM 14847 / LMG 12228 / 1C / PRS 101 / PAO1)

Class: Amino-acid biosynthesis

Sub-pathway: (S)-tetrahydrodipicolinate from L-aspartate
Step 1 of 4: Aspartokinase, gene lysC (PA0904), UniProt O69077, EC 2.7.2.4
  L-aspartate + ATP = 4-phospho-L-aspartate + ADP [RHEA:23776]
Step 2 of 4: Aspartate-semialdehyde dehydrogenase, gene asd (PA3117), UniProt Q51344, EC 1.2.1.11
  L-aspartate 4-semialdehyde + phosphate + NADP(+) = 4-phospho-L-aspartate + NADPH + H(+) [RHEA:24284] PMID:12071715
  Function: Catalyzes the NADPH-dependent formation of L-aspartate-semialdehyde (L-ASA) by the reductive dephosphorylation of L-aspartyl-4-phosphate.
Step 3 of 4: 4-hydroxy-tetrahydrodipicolinate synthase, gene dapA (PA1010), UniProt Q9I4W3, EC 4.3.3.7
  L-aspartate 4-semialdehyde + pyruvate = (2S,4S)-4-hydroxy-2,3,4,5-tetrahydrodipicolinate + H2O + H(+) [RHEA:34171]
  Location: Cytoplasm
  Function: Catalyzes the condensation of (S)-aspartate-beta-semialdehyde [(S)-ASA] and pyruvate to 4-hydroxy-tetrahydrodipicolinate (HTPA).
  Evidence for the pathway: by sequence model
Step 4 of 4: 4-hydroxy-tetrahydrodipicolinate reductase, gene dapB (PA4759), UniProt P38103, EC 1.17.1.8
  (S)-2,3,4,5-tetrahydrodipicolinate + NAD(+) + H2O = (2S,4S)-4-hydroxy-2,3,4,5-tetrahydrodipicolinate + NADH + H(+) [RHEA:35323]
  (S)-2,3,4,5-tetrahydrodipicolinate + NADP(+) + H2O = (2S,4S)-4-hydroxy-2,3,4,5-tetrahydrodipicolinate + NADPH + H(+) [RHEA:35331]
  Location: Cytoplasm
  Function: Catalyzes the conversion of 4-hydroxy-tetrahydrodipicolinate (HTPA) to tetrahydrodipicolinate.
  Evidence for the pathway: by sequence model

Sub-pathway: LL-2,6-diaminopimelate from (S)-tetrahydrodipicolinate (succinylase route)
Step 1 of 3: 2,3,4,5-tetrahydropyridine-2,6-dicarboxylate N-succinyltransferase, gene dapD (PA3666), UniProt G3XD76, EC 2.3.1.117
  (S)-2,3,4,5-tetrahydrodipicolinate + succinyl-CoA + H2O = (S)-2-succinylamino-6-oxoheptanedioate + CoA [RHEA:17325]
  Regulation: Weakly inhibited by D-2-aminopimelate.
  Location: Cytoplasm
  Function: Catalyzes the conversion of the cyclic tetrahydrodipicolinate (THDP) into the acyclic N-succinyl-L-2-amino-6-oxopimelate using succinyl-CoA (By similarity). Displays succinyl transferase activity with L-2-aminopimelate and succinyl-CoA as substrates (PubMed:22359568).
  Evidence for the pathway: by sequence model
Step 3 of 3: Succinyl-diaminopimelate desuccinylase, gene dapE (PA1162), UniProt Q9I4H5, EC 3.5.1.18
  N-succinyl-(2S,6S)-2,6-diaminopimelate + H2O = (2S,6S)-2,6-diaminopimelate + succinate [RHEA:22608]
  Cofactors: Zn(2+), Co(2+)
  Function: Catalyzes the hydrolysis of N-succinyl-L,L-diaminopimelic acid (SDAP), forming succinate and LL-2,6-diaminopimelate (DAP), an intermediate involved in the bacterial biosynthesis of lysine and meso-diaminopimelic acid, an essential component of bacterial cell walls.
  Evidence for the pathway: by sequence model

Sub-pathway: DL-2,6-diaminopimelate from LL-2,6-diaminopimelate
Step 1 of 1: Diaminopimelate epimerase, gene dapF (PA5278), UniProt Q51564, EC 5.1.1.7
  (2S,6S)-2,6-diaminopimelate = meso-2,6-diaminopimelate [RHEA:15393]
  Location: Cytoplasm
  Evidence for the pathway: by sequence model

Sub-pathway: L-lysine from DL-2,6-diaminopimelate
Step 1 of 1: Diaminopimelate decarboxylase, gene lysA (PA5277), UniProt P19572, EC 4.1.1.20
  meso-2,6-diaminopimelate + H(+) = L-lysine + CO2 [RHEA:15101]
  Cofactors: pyridoxal 5'-phosphate
  Evidence for the pathway: by sequence model
